Pathway: L-serine biosynthesis
Organism: Acinetobacter baumannii (strain ATCC 17978 / DSM 105126 / CIP 53.77 / LMG 1025 / NCDC KC755 / 5377)

Class: Amino-acid biosynthesis

Sub-pathway: L-serine from 3-phospho-D-glycerate
Step 2 of 3: Phosphoserine aminotransferase, gene serC (A1S_2617), UniProt A3M7Z0, EC 2.6.1.52
  O-phospho-L-serine + 2-oxoglutarate = 3-phosphooxypyruvate + L-glutamate [RHEA:14329]
  4-(phosphooxy)-L-threonine + 2-oxoglutarate = (R)-3-hydroxy-2-oxo-4-phosphooxybutanoate + L-glutamate [RHEA:16573]
  Cofactors: pyridoxal 5'-phosphate
  Location: Cytoplasm
  Evidence for the pathway: by sequence model
